Organism: Homo sapiens

Regulation collected from pathway and interaction resources:
ARNT (Aryl hydrocarbon receptor nuclear translocator) activates [this gene product] [ACSN, Wang; PMID 10403805, 11566883, 12080085, 12829734, 13130303, 15451019, 15592504, 16716598, 16887934, 1823643, 7539918, 8943284, 9159130, 9278421, 9746763]
SRC (Proto-oncogene tyrosine-protein kinase Src) acts on [this gene product] [PhosphoSite, REACH, SIGNOR, Sparser, iPTMnet; PMID 17389600, 18621744, 19509114, 20651331, 22291036, 22315223, 22823952, 24077283, 27116935, 32205364, 34005207]
FURIN (Furin) inhibits [this gene product] [HINT, Wang; PMID 20608975, 21152186, 8804434]
PRKCG (Protein kinase C gamma type) acts on [this gene product] [PhosphoSite, iPTMnet; PMID 19458085, 22002060, 28655772]
SP1 (Transcription factor Sp1) activates [this gene product] [ACSN, Wang; PMID 11013220, 15592504, 16716598]
TIMP3 (Metalloproteinase inhibitor 3) inhibits [this gene product] [HINT, HPRD, SIGNOR; PMID 33961781, 8663332, 28709001]
LIMK1 (LIM domain kinase 1) acts on [this gene product] [REACH, RLIMS-P, Sparser, iPTMnet; PMID 27116935, 28445157]
CAV1 (Caveolin-1) inhibits [this gene product] [Adhesome, HPRD, Wang; PMID 15466865]
CCL2 (C-C motif chemokine 2) activates [this gene product] [SPIKE; PMID 15516694]
GNRHR (Gonadotropin-releasing hormone receptor) activates [this gene product] [SPIKE; PMID 17201186]
MAP3K14 (Mitogen-activated protein kinase kinase kinase 14) activates [this gene product] [REACH, SIGNOR; PMID 27270613]
Signalling regulators without a cited paper, each activates [this gene product]: CSF2, EPAS1, FGF1, FGF10, HGF, IGFBP3, RAB8A, SPARC, TGFB1 [Wang]
Signalling regulators without a cited paper, each inhibits [this gene product]: PTH, RECK [Wang]
EGR1 (Early growth response protein 1) induces transcription of [this gene product] [ExTRI, GOA, PAZAR, RegNetwork, TRED, TRRUST, DoRothEA confidence A; PMID 10428849, 12093818, 12118097, 14979875, 17158885, 18277865, 18568943, 19326468]
SP1 (Transcription factor Sp1) inhibits (majority of sources) or activates [this gene product] [ExTRI, GEREDB, GOA, RegNetwork, TRED, TRRUST, DoRothEA confidence A; PMID 10721699, 12093818, 14979875, 15592504, 17534446, 18568943, 18927121, 23394613]
ETV4 (ETS translocation variant 4) induces transcription of [this gene product] [ExTRI, NTNU.Curated, TRRUST, DoRothEA confidence D; PMID 15756447, 17475671, 18425363]
NFKB1 complex induces transcription of [this gene product] [ExTRI, TRRUST; PMID 19303700, 20197385, 21627988]
NFKB1+NFKB2 complex induces transcription of [this gene product] [ExTRI, TRRUST; PMID 19303700, 20197385, 21627988]
NFKB1+REL complex induces transcription of [this gene product] [ExTRI, TRRUST; PMID 19303700, 20197385, 21627988]
NFKB1+RELA complex induces transcription of [this gene product] [ExTRI, TRRUST; PMID 19303700, 20197385, 21627988]
NFKB1+RELB complex induces transcription of [this gene product] [ExTRI, TRRUST; PMID 19303700, 20197385, 21627988]
NFKB2 complex induces transcription of [this gene product] [ExTRI, TRRUST; PMID 19303700, 20197385, 21627988]
NFKB2+REL complex induces transcription of [this gene product] [ExTRI, TRRUST; PMID 19303700, 20197385, 21627988]
NFKB2+RELA complex induces transcription of [this gene product] [ExTRI, TRRUST; PMID 19303700, 20197385, 21627988]
NFKB2+RELB complex induces transcription of [this gene product] [ExTRI, TRRUST; PMID 19303700, 20197385, 21627988]
REL complex induces transcription of [this gene product] [ExTRI, TRRUST; PMID 19303700, 20197385, 21627988]
RELA complex induces transcription of [this gene product] [ExTRI, TRRUST; PMID 19303700, 20197385, 21627988]
RELA+RELB complex induces transcription of [this gene product] [ExTRI, TRRUST; PMID 19303700, 20197385, 21627988]
RELB complex induces transcription of [this gene product] [ExTRI, TRRUST; PMID 19303700, 20197385, 21627988]
REL+RELA complex induces transcription of [this gene product] [ExTRI, TRRUST; PMID 19303700, 20197385, 21627988]
REL+RELB complex induces transcription of [this gene product] [ExTRI, TRRUST; PMID 19303700, 20197385, 21627988]
NFKB1 (Nuclear factor NF-kappa-B p105 subunit) induces transcription of [this gene product] [ARACNe-GTEx, TRRUST, DoRothEA confidence A; PMID 19303700, 21627988]
RELA (Transcription factor p65) induces transcription of [this gene product] [RegNetwork, TRED, TRRUST, DoRothEA confidence A; PMID 19303700, 21627988]
CTNNB1 (Catenin beta-1) induces transcription of [this gene product] [TRRUST; PMID 21517265]
CTNNBIP1 (Beta-catenin-interacting protein 1) regulates transcription of [this gene product] [TRRUST; PMID 14639622]
E2F1 (Transcription factor E2F1) induces transcription of [this gene product] [ExTRI, NTNU.Curated, RegNetwork, TRED, DoRothEA confidence D; PMID 22086850]
EPAS1 (Endothelial PAS domain-containing protein 1) induces transcription of [this gene product] [TRRUST, DoRothEA confidence D; PMID 15592504]
KLF8 (Krueppel-like factor 8) induces transcription of [this gene product] [ExTRI, TRRUST, DoRothEA confidence D; PMID 23812425]
MAZ (Myc-associated zinc finger protein) induces transcription of [this gene product] [ExTRI, TRRUST, DoRothEA confidence D; PMID 15528467]
NFATC1 (Nuclear factor of activated T-cells, cytoplasmic 1) induces transcription of [this gene product] [ExTRI, GOA; PMID 14979875]
RUNX2 (Runt-related transcription factor 2) induces transcription of [this gene product] [ExTRI, NTNU.Curated; PMID 14667142]
SP3 (Transcription factor Sp3) induces transcription of [this gene product] [GOA; PMID 14979875]
SRF (Serum response factor) induces transcription of [this gene product] [GEREDB, TRRUST, DoRothEA confidence D; PMID 12654640]
STAT3 (Signal transducer and activator of transcription 3) induces transcription of [this gene product] [ExTRI, NTNU.Curated, TRRUST, DoRothEA confidence D; PMID 14673954]
Transcription factors without a cited paper, each regulates transcription of [this gene product]: HIF1A [TFe, DoRothEA confidence A]
hsa-miR-133a-3p targets the mRNA of [this gene product] [miRTarBase; PMID 23783274]
hsa-miR-22-3p targets the mRNA of [this gene product] [miRTarBase; PMID 26610210]
hsa-miR-24-3p targets the mRNA of [this gene product] [miRTarBase; PMID 24990232]
hsa-miR-675 targets the mRNA of [this gene product] [miRTarBase; PMID 33513878]
Phosphorylation at Thr567 by PRKCG [PhosphoSite]
Phosphorylation at Tyr573 by SRC [PhosphoSite, REACH, SIGNOR, Sparser; PMID 17389600, 22823952, 24077283, 27116935]
Binding partners, no direction known: ADI1 [HPRD, IntAct, SPIKE; PMID 14718544, 17145710]; BCAR1 [Adhesome, HPRD, SPIKE; PMID 18164686]; ITGAV [Adhesome, HPRD; PMID 11741954]; LRP1 [Adhesome, HPRD; PMID 14645246]; LUM [HINT, HPRD, Lit-BM-17; PMID 15466200, 25304424]; [this gene product] [HINT, NetPath; PMID 20545310, 21385940]; TIMP2 [HINT, HPRD, Lit-BM-17, SPIKE; PMID 19010413, 24112707, 33961781, 8804434, 9422789, 9724659, 12475252]; TIMP4 [HPRD, Lit-BM-17; PMID 11178970, 12475252]

Intercellular roles and location: adhesion, cell adhesion, cell surface, cell surface enzyme, ecm regulator, extracellular, intracellular, plasma membrane, plasma membrane transmembrane, receptor, transmembrane, transmembrane predicted
NetPath pathways: Advanced glycation end-products (AGE/RAGE); Leptin; Notch; Tumor necrosis factor (TNF) alpha

Target: MMP14
Identifier: P50281
Protein name: Matrix metalloproteinase-14